TGFB and BMP-7 pathways
The Role of NLRP3 Inflammasome Activation in the Epithelial to Mesenchymal Transition Process During the Fibrosis. Amani Abraheem Alsadiq Alyaseer, et al. Front Immunol. 2020;11:883. PMC7251178, F1

TGF-β and BMP-7 pathways. The TGF-β pathway is shown in its canonical and non-canonical forms. The canonical pathway is Smad-dependent, in which the TGF-β binds to the TGF-βRI and promotes a phosphorylation of TGF-βRII, which will posteriorly recruit downstream signals that results in the phosphorylation of both Smad2 and Smad3 to form a trimer complex with the Smad 4, a common Smad. This results in the trimer translocation into the nucleus and the activation of a number of genes related to cellular functions and profibrotic effect including EMT, cell growth, and apoptosis. The non-canonical pathway, also known as the non-Smad signaling pathways, is mediated by other transducers, such as the p38 mitogen-activated protein kinase (P38MAPK) pathways, that includes each of the extracellular signal regulated kinases (ERKs), AKT, c-Jun amino terminal kinase (JNK), Rho family GTPases, as well as the IkB kinase (IKK), and phosphatidylinositol-3 kinase (PI3K). The non-canonical pathway results in different cellular functions and can amplify the Smad pathway. The BMP-7 pathway is activated after the binding of BMP-7 to the BMP-7R complex and results in the phosphorylation of the Smad1/5/8 to form a complex with the common Smad4 and translocate in the nucleus to activate the opposing function to TGF-β, creating a normal physiological balance between the TGF-β pathway, ultimately leading to an antifibrotic effect, increasing ECM degradation and inducing MET.

Automatic matches of the figure's words to Homo sapiens gene names (unchecked): SMAD3, SMAD2, SMAD4, SMAD1, SMAD5, RHO, BMP7
